Organism: Francisella cf. novicida (strain Fx1)

Member: Epoxyqueuosine reductase, gene queG (FNFX1_0776), UniProt F4BEN2, EC 1.17.99.6
  epoxyqueuosine(34) in tRNA + AH2 = queuosine(34) in tRNA + A + H2O [RHEA:32159]
  Cofactors: cob(II)alamin, [4Fe-4S] cluster
  Location: Cytoplasm
  Evidence for the pathway: by sequence model

Pathway: tRNA-queuosine biosynthesis (trna modification) in Francisella cf. novicida (strain Fx1).
